Main pathways of TRP degradation including enzymes and their potential stimuli (modified after [, , , ])
Endotoxin-Induced Tryptophan Degradation along the Kynurenine Pathway: The Role of Indolamine 2,3-Dioxygenase and Aryl Hydrocarbon Receptor-Mediated Immunosuppressive Effects in Endotoxin Tolerance and Cancer and Its Implications for Immunoparalysis. Elisa Wirthgen, et al. J Amino Acids. 2015;2015:973548. PMC4736209, Figure 1

Main pathways of TRP degradation including enzymes and their potential stimuli (modified after [, , , ]). Superscripted numbers indicate described biological effects of TRP metabolites. Black arrows mark enzymatic reactions and dashed arrows include more than one catalytic reaction step. Enzymes: FOR = formamidase, IDO = indolamine 2,3-dioxygenase; TDO = tryptophan 2,3-dioxygenase, TPH = tryptophan hydroxylase; KAT = kynurenine aminotransferase, KMO = kynurenine 3-monooxygenase; KYNU = kynureninase, HADO = 3-hydroxyanthranilic acid dioxygenase; HAAO = 3-hydroxyanthranilic acid oxidase, AMO = anthranilate 3-monooxygenase, and AADC = aromatic L-amino acid decarboxylase; AANAT = N-acetyltransferase; HIOMT = hydroxy-O-methyltransferase.

Candidate Homo sapiens genes, from OCR of the figure and alias matching: AANAT, KMO, KYNU
